elesclomol
Mus musculus, Comparative Toxicogenomics Database, MeSH C512195

Effects on cell and tissue processes:
- bergenin inhibits the reaction [elesclomol results in increased apoptotic process], in Granulosa Cells, Cell Line (PMID 38735593)
- elesclomol results in increased apoptotic process, in Granulosa Cells, Cell Line (PMID 38735593)
- bergenin inhibits the reaction [elesclomol results in decreased cellular metabolic process], in Granulosa Cells, Cell Line (PMID 38735593)
- elesclomol results in decreased cellular metabolic process, in Granulosa Cells, Cell Line (PMID 38735593)
